MNXR180726: acyl-CoA: diacylglycerol acyltransferase (18:1(11Z))

Reaction: 1,2-Diacyl-sn-glycerol (1-(9Z)-octadecenoyl,2-(11Z)-octadecenoyl, 18:1(9Z)/18:1(11Z)) (MNXM145573) + (11Z)-octadecenoyl-CoA (MNXM728520) = CoA (MNXM727276) + Triacylglycerol (18:1(9Z)/18:1(11Z)/18:1(11Z)) (MNXM728166)
Not balanced or not checked.
Compounds:
- 1,2-Diacyl-sn-glycerol (1-(9Z)-octadecenoyl,2-(11Z)-octadecenoyl, 18:1(9Z)/18:1(11Z)) (MNXM145573; biggM:12dgr1819Z18111Z)
- (11Z)-octadecenoyl-CoA (MNXM728520; chebi:75121), C39H64N7O17P3S, charge -4, SMILES CCCCCC/C=C\CCCCCCCCCC(=O)SCCNC(=O)CCNC(=O)[C@H](O)C(C)(C)COP(=O)([O-])OP(=O)([O-])OC[C@H]1O[C@@H](N2C=NC3=C2N=CN=C3N)[C@H](O)[C@@H]1OP(=O)([O-])[O-]
- CoA (MNXM727276; chebi:57287), C21H32N7O16P3S, charge -4, SMILES CC(C)(COP(=O)([O-])OP(=O)([O-])OC[C@H]1O[C@@H](N2C=NC3=C2N=CN=C3N)[C@H](O)[C@@H]1OP(=O)([O-])[O-])[C@@H](O)C(=O)NCCC(=O)NCCS
- Triacylglycerol (18:1(9Z)/18:1(11Z)/18:1(11Z)) (MNXM728166; seedM:cpd30595)

The same reaction in each source database:
- ModelSEED rxn34831 (acyl-CoA: diacylglycerol acyltransferase (18:1(11Z)); R_ACOADAGAT1819Z18111Z18111Z): 1,2-Diacyl-sn-glycerol (1-(9Z)-octadecenoyl,2-(11Z)-octadecenoyl, 18:1(9Z)/18:1(11Z)) + (11Z)-octadecenoyl-coa = CoA + Triacylglycerol (18:1(9Z)/18:1(11Z)/18:1(11Z))
